LY 231617
Rattus norvegicus, Comparative Toxicogenomics Database, MeSH C081064

LY 231617 affects the expression of mRNA:
- Clu, Gfap (PMID 8915593)
